cypermethrin
Spodoptera exigua, Comparative Toxicogenomics Database, MeSH C017160

Interactions in context:
- AHR protein results in decreased susceptibility to cypermethrin (PMID 30610747)
- CNC protein results in decreased susceptibility to cypermethrin (PMID 30610747)
- GSTD3 mRNA results in decreased susceptibility to cypermethrin (PMID 30610747)
- GSTE6 mRNA results in decreased susceptibility to cypermethrin (PMID 30610747)
- GSTO2 mRNA results in decreased susceptibility to cypermethrin (PMID 30610747)
